One subsystem of OptFlux repository model iNJ661m, a genome-scale metabolic model of Mycobacterium tuberculosis H37Rv: 3 reactions and 3 genes.

1. phosphomethylpyrimidine kinase, EC 2.7.4.7
   4-Amino-2-methyl-5-phosphomethylpyrimidine + ATP => 2-Methyl-4-amino-5-hydroxymethylpyrimidine-diphosphate + ADP  (cytoplasm)
   Genes: thiD [Rv0422c]

2. thiamine phosphate diphosphorylase, EC 2.5.1.3
   2-Methyl-4-amino-5-hydroxymethylpyrimidine-diphosphate + 4-Methyl-5-2-phosphoethyl-thiazole + H => Diphosphate + Thiamin-monophosphate  (cytoplasm)
   Genes: thiE [Rv0414c]

3. thiamine phosphate kinase
   ATP + Thiamin-monophosphate <=> ADP + Thiamine-diphosphate  (cytoplasm)
   Genes: thiL [Rv2977c]

Genes: thiD, thiL, thiE

Subsystem: Thiamine Metabolism